EC 1.16.1.6: cyanocobalamin reductase (cyanide-eliminating) (BRENDA)
Reaction: cob(I)alamin + cyanide + NADP+ = cyanocob(III)alamin + NADPH + H+
Class: Oxidoreductases > Oxidizing metal ions > With NAD+ or NADP+ as acceptor
Synonyms: cyanobalamin reductase (NADPH, cyanide-eliminating), cyanocobalamin reductase, cyanocobalamin reductase (NADPH, CN-eliminating), EC 1.6.99.12, NADPH2:cyanocob(III)alamin oxidoreductase (cyanide-eliminating)
KEGG pathways: Porphyrin metabolism
MetaCyc pathways: cobalamin salvage (eukaryotic)

Watanabe, F.; Nakano, Y. Comparative biochemistry of intracellular vitamin B12 transport and the synthesis of coenzyme form (1990), Vitamins (Kyoto), 64, 273-284.
Organisms: Euglena gracilis
Natural substrates and products: NADPH + cyanocob(III)alamin -> NADP+ + cob(I)alamin + cyanide
Cofactors: FAD; FMN; NADPH
Specific activity: 3 µmol/min/mg
Localisation: mitochondrion
Temperature optimum: 45 °C
Temperature range: 10-60 °C
pH stability: 5-8
Thermal stability: 30-40 °C